Organism: Mus musculus
Source: CORUM
Cell line: NIH 3T3 cells
Purification: coimmunoprecipitation
Reference: PMID 19592253

Subunits (2):
- Sufu (SUFU negative regulator of hedgehog signaling): Suppressor of fused homolog
- Kif7 (kinesin family member 7): Kinesin-like protein KIF7

Complex: Kif7-Sufu homolog
Functions: smoothened signaling pathway
